Pathway figure: Proposed anticancer effects of statins (HMG-CoA reductase inhibitors) involving the mevalonate pathway
Paper: Therapeutic Effects of Repurposed Therapies in Non-Small Cell Lung Cancer: What Is Old Is New Again. Ashish Saxena, et al. Oncologist. 2015 Aug;20(8):934-945. PMC4524771, F2
Automatic matches of the figure's words to Homo sapiens gene names (unchecked): PLCB3, PLCD1, PLCE1, PLCB1, PLCB2, NRAS, PLCG1, PLCG2, PLCD3, KRAS, PLCZ1, PLCD4, PLCB4, HRAS

Caption: Proposed anticancer effects of statins (HMG-CoA reductase inhibitors) involving the mevalonate pathway. Statins inhibit HMG-CoA reductase, a key enzyme in the mevalonate pathway. This pathway is not only responsible for membrane and glycoprotein synthesis but also results in protein isoprenylation, a process that is required for proper functioning of cell signaling cascades including those of the Ras oncoprotein. Reproduced from [] with permission from the publisher.Abbreviations: Cdc42, cell division control protein 42 homolog; CoA, coenzyme A; HMG, 3-hydroxy-3-methylglutaryl; PI3K, phosphatidylinositol 3-kinase; PLC, phospholipase C.
